Reaction: diphosphate + AMP + 3alpha,7alpha,12alpha-Trihydroxy-5beta-cholestanoyl-CoA = 4 H(+) + ATP + CoA + (25R)-3alpha,7alpha,12alpha-trihydroxy-5beta-cholestan-26-oate
Mass and charge balanced.
Compounds:
- diphosphate (MNXM11; chebi:33019), HO7P2, charge -3, SMILES [H]OP(=O)([O-])OP(=O)([O-])[O-]
- AMP (MNXM728294; chebi:456215), C10H12N5O7P, charge -2, SMILES NC1=NC=NC2=C1N=CN2[C@@H]1O[C@H](COP(=O)([O-])[O-])[C@@H](O)[C@H]1O
- 3alpha,7alpha,12alpha-Trihydroxy-5beta-cholestanoyl-CoA (MNXM740479; keggC:C04760), C48H80N7O20P3S, charge 0, SMILES CC(CCC[C@@H](C)C1CCC2C3C(C[C@H](O)[C@@]21C)[C@@]1(C)CC[C@@H](O)C[C@H]1C[C@H]3O)C(=O)SCCNC(=O)CCNC(=O)C(O)C(C)(C)COP(=O)(O)OP(=O)(O)OC[C@H]1O[C@@H](N2C=NC3=C2N=CN=C3N)[C@H](O)[C@@H]1OP(=O)(O)O
- H(+) (MNXM1; mnx:PROTON), H, charge 1, SMILES [H+]
- ATP (MNXM3; chebi:30616), C10H12N5O13P3, charge -4, SMILES NC1=NC=NC2=C1N=CN2[C@@H]1O[C@H](COP(=O)([O-])OP(=O)([O-])OP(=O)([O-])[O-])[C@@H](O)[C@H]1O
- CoA (MNXM727276; chebi:57287), C21H32N7O16P3S, charge -4, SMILES CC(C)(COP(=O)([O-])OP(=O)([O-])OC[C@H]1O[C@@H](N2C=NC3=C2N=CN=C3N)[C@H](O)[C@@H]1OP(=O)([O-])[O-])[C@@H](O)C(=O)NCCC(=O)NCCS
- (25R)-3alpha,7alpha,12alpha-trihydroxy-5beta-cholestan-26-oate (MNXM730275; chebi:58734), C27H45O5, charge -1, SMILES C[C@H](CCC[C@@H](C)[C@H]1CC[C@H]2[C@@H]3[C@H](O)C[C@@H]4C[C@H](O)CC[C@]4(C)[C@H]3C[C@H](O)[C@]12C)C(=O)[O-]

The same reaction in each source database:
- KEGG: ATP + 3alpha,7alpha,12alpha-Trihydroxy-5beta-cholestanoate + CoA <=> AMP + Diphosphate + 3alpha,7alpha,12alpha-Trihydroxy-5beta-cholestanoyl-CoA
- ModelSEED: ATP + CoA + 3alpha,7alpha,12alpha-Trihydroxy-5beta-cholestanate = PPi + AMP + H+ + 3alpha,7alpha,12alpha-Trihydroxy-5beta-cholestanoyl-CoA

Names: 3alpha,7alpha,12alpha-trihydroxy-5beta-cholestanate:CoA ligase (AMP-forming); 3alpha,7alpha,12alpha-Trihydroxy-5beta-cholestanate:CoA ligase (AMP-forming); (AMP-forming); 3alpha,7alpha,12alpha-Trihydroxy-5beta-cholestanate:CoA ligase; R04580; cholate--CoA ligase
EC numbers: 6.2.1.7 (cholate--CoA ligase)
Source identifiers: KEGG R04580, ModelSEED rxn03145
MetaNetX MNXR148809
